Globoside GlcNAc-GalGb4Cer (t18:0)

SwissLipids class SLM:000758216.
Synonyms: beta-D-Gal-(1->3)-[beta-D-GlcNAc-(1->6)]-beta-D-GalNAc-(1->3)-alpha-D-Gal-(1->4)-beta-D-Gal-(1->4)-beta-D-Glc-(1<->1')-ceramide(t18:0)
Parent class: Globoside GlcNAc-GalGb4Cer
Formula: C59H104N3O34R
SMILES: [C@H]([C@@H]([C@@H](CCCCCCCCCCCCCC)O)O)(NC(=O)*)CO[C@@H]1O[C@@H]([C@@H](O[C@@H]2O[C@@H]([C@H](O[C@@H]3[C@@H]([C@@H](O[C@H]4[C@@H]([C@H]([C@@H](O)[C@H](O4)CO[C@H]5[C@@H]([C@H]([C@H](O)[C@H](O5)CO)O)NC(C)=O)O[C@@H]6O[C@@H]([C@H](O)[C@@H]([C@H]6O)O)CO)NC(C)=O)[C@H]([C@H](O3)CO)O)O)[C@@H]([C@H]2O)O)CO)[C@@H]([C@H]1O)O)CO
ChEBI: CHEBI:141032
Lipid structures in the class: 85